Organism: Pseudoalteromonas translucida (strain TAC 125)

Sub-pathway: UDP from UMP (UMPK route)
Step 1 of 1: Uridylate kinase, gene pyrH (PSHAa2034), UniProt Q3IIX6, EC 2.7.4.22
  UMP + ATP = UDP + ADP [RHEA:24400]
  Regulation: Allosterically activated by GTP. Inhibited by UTP.
  Location: Cytoplasm
  Evidence for the pathway: by sequence model

Sub-pathway: CTP from UDP
Step 2 of 2: CTP synthase, gene pyrG (PSHAa0741), UniProt Q3IDM3, EC 6.3.4.2
  UTP + L-glutamine + ATP + H2O = CTP + L-glutamate + ADP + phosphate + 2 H(+) [RHEA:26426]
  L-glutamine + H2O = L-glutamate + NH4(+) [RHEA:15889]
  UTP + NH4(+) + ATP = CTP + ADP + phosphate + 2 H(+) [RHEA:16597]
  Regulation: Allosterically activated by GTP, when glutamine is the substrate; GTP has no effect on the reaction when ammonia is the substrate. The allosteric effector GTP functions by stabilizing the protein conformation that binds the tetrahedral intermediate(s) formed during glutamine hydrolysis. Inhibited by the product CTP, via allosteric rather than competitive inhibition.
  Evidence for the pathway: by sequence model

Pathway: CTP biosynthesis via de novo pathway (pyrimidine metabolism) in Pseudoalteromonas translucida (strain TAC 125).
